Atazanavir Sulfate
organism not stated, Comparative Toxicogenomics Database, MeSH D000069446

Atazanavir Sulfate results in decreased activity of protein:
- CYP3A4 (PMID 17615423)
- UGT1A1 (PMID 19955297)

Interactions in context:
- CYP3A4 protein results in increased metabolism of Atazanavir Sulfate (PMID 17053366)
